Ortholog: molybdopterin-synthase adenylyltransferase
KEGG ortholog K21029
Symbol: moeB
EC: 2.7.7.80

[Reactions catalysed]
  Sulfur-carrier protein + ATP <=> Adenylyl-[sulfur-carrier protein] + Diphosphate (R07459)

[Pathways]
  Sulfur relay system (map04122)

[Functional classification]
  Enzymes > 2. Transferases > 2.7  Transferring phosphorus-containing groups > 2.7.7  Nucleotidyltransferases > 2.7.7.80  molybdopterin-synthase adenylyltransferase

[Genes in model organisms]
  Escherichia coli K-12 MG1655: moeB
  Bacillus subtilis subsp. subtilis 168: moeB
  Pseudomonas aeruginosa PAO1: moeB

[Cross-references]
  COG: COG0476
  GO: 0061605

[References]
  Leimkuhler S et al. Characterization of Escherichia coli MoeB and its involvement in the activation of molybdopterin synthase for the biosynthesis of the molybdenum cofactor. J Biol Chem 276:34695-701 (2001) doi:10.1074/jbc.M102787200
